Predicted human protein complexes, hu.MAP 2.0, confidence level 2 of 5 (1 is the highest)

Complex 03234: SIRPG, SIRPA
Complex 03235: PMPCA, PMPCB
Complex 03239: MYH10, MYH9
Complex 03247: SUPT3H, TAF5L, TAF6L, SGF29
Complex 03248: KIF1A, KIF1C, KIF1B
Complex 03255: RABGEF1, RABEP2, RABEP1
Complex 03258: RAB3GAP1, SIRT2
Complex 03261: SPATA20, ZNF566
Complex 03267: SF3A3, SF3A1, SF3A2
Complex 03268: GPATCH8, LUC7L2
Complex 03269: IGLL1, IGLL5, IGLC3, IGLC2, IGLC7
Complex 03273: MSH6, MSH2
Complex 03275: TUBB2A, SNX21, VWA2, TUBB7P
Complex 03278: CROCC, CROCCP2
Complex 03280: PPP1R8, FARSA, FARSB
Complex 03305: ICE2, MPO
Complex 03310: MBD3L1, MTA1, MTA3
Complex 03311: DOC2A, DOC2B
Complex 03313: ZNF106, KNOP1
Complex 03316: PTPN14, MAGI1
Complex 03317: HEATR5A, KIF6
Complex 03318: RNPEP, UAP1, GSS
Complex 03320: PKNOX2, LMX1B
Complex 03321: PDLIM5, RWDD2B, CNN3
Complex 03322: CYFIP1, NCKAP1, ABI1
Complex 03335: NDUFA10, NDUFS2
Complex 03339: MAGEA9;MAGEA9B, MAGEA10, FAM216A, MAGEA4, NCOA2, FOXJ2
Complex 03358: ZNF446, ZNF444, ZNF397
Complex 03365: CDKN2B, CDK6
Complex 03369: PRKRIP1, HTATSF1, SNRPA1, SNRPN, TOE1
Complex 03370: WDR54, OSCP1
Complex 03377: DCAF17, ZMAT3
Complex 03388: ROGDI, DMXL2, DMXL1, WDR7
Complex 03391: TGFBRAP1, VPS33A, VPS16, VPS41, VPS11, VPS18
Complex 03404: ATXN2L, NUFIP2
Complex 03407: ARHGAP19, DEFA5
Complex 03410: CORO1B, EEF2
Complex 03412: CHCHD10, KLF13, BNC2
Complex 03420: ARHGEF11, PAK4, PAK6, PAK5
Complex 03421: EIF4G2, EIF4A1, EIF4G3